casp8-CFLAR (caspase8-cFLIP)
Signalling relations curated in SPIKE. Organism: Homo sapiens.
caspase-8/cFLIP heterodimer, has minimal caspase activity towards limited substrates.  Does not induce apoptosis, but blocks necroptosis by cleavage of RIPK1 or RIPK3 (within ripoptosome, complex II or IIb)

- Complex with members: CFLAR, CASP8